MNXR175106: xenobiotic-transporting ATPase

Reaction: dibekacin (MNXM104489) [side 1] + H(+) (MNXM1) [side 2] + ADP (MNXM40333) [side 2] + phosphate (MNXM9) [side 2] = dibekacin (MNXM104489) [side 2] + ATP (MNXM3) [side 2] + H2O (WATER) [side 2]
Mass and charge balanced. Transport between compartments.
Compounds:
- dibekacin (MNXM104489; chebi:37945), C18H37N5O8, charge 0, SMILES NC[C@@H]1CC[C@@H](N)[C@@H](O[C@H]2[C@H](O)[C@@H](O[C@H]3O[C@H](CO)[C@@H](O)[C@H](N)[C@H]3O)[C@H](N)C[C@@H]2N)O1
- H(+) (MNXM1; mnx:PROTON), H, charge 1, SMILES [H+]
- ADP (MNXM40333; chebi:456216), C10H12N5O10P2, charge -3, SMILES NC1=NC=NC2=C1N=CN2[C@@H]1O[C@H](COP(=O)([O-])OP(=O)([O-])[O-])[C@@H](O)[C@H]1O
- phosphate (MNXM9; chebi:43474), HO4P, charge -2, SMILES [H]OP(=O)([O-])[O-]
- ATP (MNXM3; chebi:30616), C10H12N5O13P3, charge -4, SMILES NC1=NC=NC2=C1N=CN2[C@@H]1O[C@H](COP(=O)([O-])OP(=O)([O-])OP(=O)([O-])[O-])[C@@H](O)[C@H]1O
- H2O (WATER; mnx:WATER), H2O, charge 0, SMILES [H]O[H]
EC numbers: 3.6.3.44 (Transferred entry: 7.6.2.2)

The same reaction in each source database:
- ModelSEED rxn18804 (xenobiotic-transporting ATPase; 3.6.3.44-RXN.ce.metaexp.CPD-14161_CPD-14161; ATP phosphohydrolase (steroid-exporting); ATP phosphohydrolase (xenobiotic-exporting); MDR protein; P-glycoprotein; PDR protein; multidrug-resistance protein; pleiotropic-drug-resistance protein; steroid-transporting ATPase): H2O [inside] + ATP [inside] + dibekacin [inside] = ADP [inside] + Phosphate [inside] + H+ [inside] + dibekacin [outside]
